Pathway figure: Proposed model of the involvement of TREM2 in the IL-4-induced anti-inflammatory response
Paper: Trem2 promotes anti-inflammatory responses in microglia and is suppressed under pro-inflammatory conditions. Wenfei Liu, et al. Hum Mol Genet. 2020 Oct 1;29(19):3224-3248. PMC7689298, F10
Candidate Homo sapiens genes, from OCR of the figure and alias matching: TREM2, JAK3, TLR4, MYD88, STAT6, AP1B1, ARG1, CSF1R, C1QA, IGF1, AIF1, CLEC7A, ITGAX, TNF

Caption: Proposed model of the involvement of TREM2 in the IL-4-induced anti-inflammatory response. LPS induces pro-inflammatory activation of microglia, which is accompanied by down-regulated Trem2 expression, and so microglia with reduced TREM2 activity generally show normal activation in response to the pro-inflammatory LPS stimulus. Under non-stimulated conditions, a number of microglial genes are down-regulated when TREM2 activity is decreased, such as Csf1r expression, which may result in the seen reduced survival of microglia. However, IL-4 induces an anti-inflammatory phenotype of microglia. As our data suggest, TREM2 signaling is involved in maintenance of microglial STAT6 levels, which in the IL-4 pathway is phosphorylated and translocates to the nucleus and functions as a key transcription factor for IL-4-induced gene expression changes, such as for Arg1 and Ap1b1. Thus, Trem2 deficiency results in decreased STAT6 levels in microglia, which leads to an impairment of IL-4-induced signaling. TREM2 also regulates the levels of a number of genes that are up-regulated by IL-4 (suppressed by LPS), and considered a component of the transcriptional response to AD-associated pathology, such as Igf1, C1qa, Itgax and Clec7a.
